Enzyme: ferredoxin---nitrite reductase
EC 1.7.7.1
Class: Oxidoreductases > Acting on other nitrogenous compounds as donors > With an iron-sulfur protein as acceptor
Systematic name: ammonia:ferredoxin oxidoreductase

## Reaction
* NH3 + 2 H2O + 6 oxidized ferredoxin = nitrite + 6 reduced ferredoxin + 7 H+

## Reactions in KEGG
* Ammonia + 2 H2O + 6 Oxidized ferredoxin <=> Nitrite + 6 Reduced ferredoxin + 6 H+ (R00790)

## Substrates
* NH3; H2O; oxidized ferredoxin

## Products
* nitrite; reduced ferredoxin; H+

## Pathways
* Nitrogen metabolism (map00910)
* Metabolic pathways (map01100)
* Microbial metabolism in diverse environments (map01120)
* Nitrogen cycle (map01310)

## Comment
* An iron protein. Contains siroheme and [4Fe-4S] clusters.

## Orthologs
* ferredoxin-nitrite reductase (nirA, K00366): Arabidopsis NIR1

## History
* EC 1.7.7.1 created 1972, modified 1999

## References
* Joy KW and Hageman RH. The purification and properties of nitrite reductase from higher plants, and its dependence on ferredoxin. Biochem J 100:263-73 (1966) PMID:4381617
* Ramirez JM et al. Ferredoxin-nitrite reductase from spinach. Biochim Biophys Acta 118:58-71 (1966) PMID:5954064
* Zumft WG et al. Mechanism of nitrate reduction in Chlorella. Biochem Biophys Res Commun 36:980-6 (1969) PMID:4390523
